One subsystem of OptFlux repository model iMA871, a genome-scale metabolic model of an organism that the file does not name: 1 reaction and 1 gene.

1. Ceramide synthase, EC 2.3.1.24
   Octadecanoyl-CoA + Phytosphingosine(C18) => Coenzyme A_C21H36N7O16P3S + Cerebrin 1(comp. A)  (cytoplasm)
   Genes: g52868

Subsystem: Biosynthesis of Cerebrin 2